Possible Homo sapiens genes, matched automatically to the figure's text: PDCD1, RPL17, CD274, MIR34A, CD8A, CD8B

Caption: Modulation of Immune Checkpoints and Gut Microbiota by Traditional Chinese Medicine Formulations. A The regulation of the PD-1/PD-L1 pathway by different TCM formulations. Qiyusanlong decoction and PAMR (Polysaccharide of Atractylodis Macrocephalae Rhizoma) influence PD-1/PD-L1 interactions indirectly through the modulation of miR-34a, which plays a role in the ubiquitination (Ub) of PD-L1, reducing its expression. Berberine (BBR) is also shown to engage in this pathway, suggesting a mechanism by which these TCM agents might enhance immune response against tumors by reducing immune checkpoint activity. B The effects of Chang Wei Qing (CWQ) and Gegen Qinlian Decoction (GQD) on the gut microbiota and their subsequent impact on CD8+ T cell modulation. CWQ is associated with shifting the gut microbiota towards a composition rich in Akkermansia, Firmicutes, and Actinobacteria, known to enhance immune responses. GQD modifies the gut microbiota by increasing levels of Bacteroides, Akkermansia, and Prevotella, while decreasing Megamonas and Veillonella, thereby potentially enhancing CD8+ T cell function and the overall anti-tumor immune response. These changes in microbiota composition are critical for the modulation of systemic immune responses, particularly in enhancing the efficacy of immunotherapies
Paper: Tailoring traditional Chinese medicine in cancer therapy. Shuiquan Li, et al. Mol Cancer. 2025;24(NA). PMC11749133, F5
Pathway figure: Immune Checkpoints and Gut Microbiota by Traditional Chinese Medicine Formulations
